Simplified schematic of biosynthetic pathways (showing end-member compounds), central metabolic pathway precursors, and hydrogen sources for the five amino acids investigated in this study (proline, phenylalanine, leucine, valine, isoleucine)
Biosynthetic and catabolic pathways control amino acid δ2H values in aerobic heterotrophs. Shaelyn N. Silverman, et al. Front Microbiol. 2024;15(NA). PMC11026604, F1

Simplified schematic of biosynthetic pathways (showing end-member compounds), central metabolic pathway precursors, and hydrogen sources for the five amino acids investigated in this study (proline, phenylalanine, leucine, valine, isoleucine). Hydrogen atoms are visually tracked from source to amino acid through colors: green indicates hydrogen from NAD(P)H, light blue from water, and the remaining colors correspond to hydrogen from organic precursors. Solid arrows denote single metabolic reactions; dashed arrows encompass multiple steps. Although NAD(P)H is used to reduce substrates in all amino acid biosynthetic pathways, some NAD(P)H-derived hydrogen is subsequently lost due to elimination or equilibration with water (see detailed biosynthetic pathways in Supplementary Figures S16–S19). EMP, Embden-Meyerhof-Parnas; ED, Entner-Doudoroff; PP, pentose phosphate; TCA, tricarboxylic acid
